KCNJ4: pathway-derived functional interactions
Reactome functional interaction network. Organism: Homo sapiens.

KCNJ4 is acted on by [catalysis, same complex, shared input] GABBR1, GABBR2.
KCNJ4 is functionally linked, without direction, to [same complex, shared input] GNB1, GNG2.
KCNJ4 is functionally linked, without direction, to [same complex] KCNJ2.